# Lenacapavir (USAN/INN)
KEGG drug D12161

## Properties
Formula: C39H32ClF10N7O5S2
Exact mass: 967.1435
Mol weight: 968.28

## Efficacy
Antiviral, HIV-1 capsid protein inhibitor

## Targets
HIV-1 capsid protein

## Pathways of the targets
Viral genome structure (ko03230)
Viral life cycle - HIV-1 (ko03250)

## Metabolism
Enzyme: UGT1A1, CYP3A
Transporter: ABCB1

## Class
Antiviral
DG03107  Anti-HIV agent
Metabolizing enzyme substrate
DG01633  CYP3A/CYP3A4 substrate
DG02924  UGT substrate
DG03183  UGT1A1 substrate
Transporter substrate
DG01665  ABCB1 substrate

## Classification
Anatomical Therapeutic Chemical (ATC) classification > J ANTIINFECTIVES FOR SYSTEMIC USE > J05 ANTIVIRALS FOR SYSTEMIC USE > J05A DIRECT ACTING ANTIVIRALS > J05AX Other antivirals > J05AX31 Lenacapavir
Drug groups > Antiviral > DG03107  Anti-HIV agent > DG03165  Lenacapavir
Drug groups > Metabolizing enzyme substrate > DG01633  CYP3A/CYP3A4 substrate > DG03165  Lenacapavir
Drug groups > Metabolizing enzyme substrate > DG02924  UGT substrate > DG03183  UGT1A1 substrate > DG03165  Lenacapavir
Drug groups > Transporter substrate > DG01665  ABCB1 substrate > DG03165  Lenacapavir
Antimicrobials > Antivirals > Entry, fusion or uncoating inhibitor > HIV core protein inhibitor
Drug metabolizing enzymes and transporters [br08309.html] > Drug metabolizing enzymes
Drug metabolizing enzymes and transporters [br08309.html] > Drug transporters

## Comment
Treatment of HIV-1 infection
ATC code: J05AX31
Chemical structure group: DG03165
Product (DG03165): D12162<JP/US>

## Cross-references
CAS: 2189684-44-2
PubChem: 497620574
ChEBI: 234519
PDB-CCD: QNG[PDBj]
